unc-74 (WB:WBGene00006806)
Organism: Caenorhabditis elegans
Type: Gene Ontology causal activity model

Annotated activities:
- WBGene00006806 acts causally upstream of or within egg-laying behavior [PMID 11290716]